MNXR160165: Oxygen evolving complex (step 1)

Reaction: PMF [side 1] + PSII reaction center P680 [side 2] + First oxidation state of the cluster of manganese atoms in the Photosystem II [side 2] = PMF [side 2] + Positive charged reaction centre of the Photosystem II [side 2] + Starting state of a cluster of probably four manganese atoms [side 2]
Not balanced or not checked. Transport between compartments.
Compounds:
- PMF (MNXM01; mnx:PMF), H, charge 1, SMILES [H+]
- PSII reaction center P680 (MNXM1093508; biggM:p680)
- First oxidation state of the cluster of manganese atoms in the Photosystem II (MNXM1094104; biggM:s1)
- Positive charged reaction centre of the Photosystem II (MNXM1093510; biggM:p680p)
- Starting state of a cluster of probably four manganese atoms (MNXM1094103; biggM:s0)

The same reaction in each source database:
- BiGG OECa (Oxygen evolving complex (step 1)): H+ [lysosome] + PSII reaction center P680 [u] + First oxidation state of the cluster of manganese atoms in the Photosystem II [u] = Positive charged reaction centre of the Photosystem II [u] + Starting state of a cluster of probably four manganese atoms [u]
